Automatic matches of the figure's words to Homo sapiens gene names (unchecked): MT-CO1, BRAF, EGFR, MTOR, KRAS, IMPACT, CD47, LAG3, TIGIT, CD52, LY6G6D, VCAM1, CAT

Caption: Strategies targeting CTCs. (A) Targeting platelets: CTCs interact with platelets to aid immune evasion and metastasis. Anti-platelet agents (e.g., COX-1 inhibitors, P2Y12/PAR1 antagonists, thrombin and P-selectin inhibitors, αIIbβ3 blockers) disrupt platelet activation, adhesion, and aggregation. (B) Immune checkpoint blockade: Inhibitors targeting PD-L1, CD47, and other checkpoints restore immune responses against CTCs. (C) Targeting oncogenic pathways: CTCs carry mutations (e.g., BRAF, EGFR, KRAS, PIK3CA); pathway-specific inhibitors have therapeutic efficacy. (D) Targeting CTC clusters: Na+/K+-ATPase inhibitors disrupt cell-cell adhesion; mobilizing immune cells with antibodies or inhibitors may weaken CTC support. BRAF: B-type rapidly accelerated fibrosarcoma; COX-1: Cyclooxygenase-1; CTC: Circulating tumor cell; EGFR: Epidermal growth factor receptor; KRAS: Kirsten rat sarcoma sarcoma viral oncogene homolog; Na+/K+-ATPase: Na+/K+-transporting adenosine triphosphatase; PAR1: Protease-activated receptor 1; PD-L1: Programmed death-ligand 1; PIK3CA: Phosphatidylinositol 3-kinase, catalytic alpha subunit; P2Y12: Purinergic 2Y 12 receptor
Paper: Microenvironment crosstalk and immune evasion of circulating tumor cells: From mechanism to clinical significance. Shi Chen, et al. Chin Med J (Engl). 2025 Aug 08;139(4). PMC12908753, F6
Pathway figure: Strategies targeting CTCs
